ALS2CL: pathway-derived functional interactions
Reactome functional interaction network. Organism: Homo sapiens.

- ALS2CL acts on [catalysis] CHM, CHML, GDI1, GDI2, RAB5A.